Automatic matches of the figure's words to Homo sapiens gene names (unchecked): FAS, TRADD, TRAF2, FADD, SPATA2, RIPK3, TLR3, TLR4, ZBP1, MLKL

Caption: Necroptotic pathways. In the classical necroptosis pathway, TNF-α binds to its receptor TNFR1 and then to TRADD, RIPK1, TRAF family proteins, cIAP1/2, and LUBAC to form complex I, which is critical for cell survival. In most cases, TRADD in complex I acts as an adaptor molecule that, once activated, recruits RIPK1 to TNFR1, cIAP1/2, and TRAF2/5 to promote complex I stabilization. TGF-β-activated kinase 1 is then activated to recruit IKK complexes. This leads to the activation of the NF-κB pathway, which promotes the production of inflammatory factors and cell survival. CYLD is recruited to complex I through its adaptor protein spermatogenesis-associated 2, which in turn binds to LUBAC. The proximity of CYLD to its substrate depends on the ubiquitin-binding protein A20. Once CYLD mediates the deubiquitination of RIPK1, the stability of complex I decreases. RIPK1 dissociates from complex I on the plasma membrane and recruits Fas-associated death domain protein (FADD), which then binds to pro-caspase-8 to form complex IIa. In complex IIa, the caspase-8 complex activates the caspase signaling pathway to induce apoptosis, thereby triggering cell death. When caspase-8 is inhibited, RIPK1 is autophosphorylated and binds to RIPK3 via the RIPK homotypic interaction motif to form complex IIb, and RIPK3 phosphorylation promotes MLKL phosphorylation. p-MLKL oligomerizes and translocates to the cell membrane, leading to the disruption of cell and organelle membranes and eventually to necrosis. The non-classical necroptotic pathway is complex and diverse. Double-stranded RNA molecules recognize and bind TLR3 and LPS recognizes and binds TLR4 and recruits phosphorylated RIPK1 and RIPK3 by binding TRIF, leading to programmed necrosis. ZBP1 recognizes and binds to Z-form RNA molecules released by virus-released nucleic acids in the cytoplasm, and simultaneously activates and phosphorylates RIPK3, which acquires kinase activity. Activated RIPK3 phosphorylates MLKL and induces necroptosis
Paper: Necroptosis in vascular cognitive impairment: mechanisms and therapeutic potential. Shufei Wei, et al. Front Aging Neurosci. 2025;17(NA). PMC12237979, F2
Pathway figure: Necroptotic pathways
